a [reduced DsbA protein] (cpd48993) in ModelSEED biochemistry

formula C10H15N4O4R4S2, charge 1; SMILES *[NH2+][C@@H](CS)C(=O)N[C@@H](*)C(=O)N[C@@H](*)C(=O)N[C@@H](CS)C(*)=O

MetaCyc a-reduced-DsbA-protein

Formed in:
- Protein-Dithiols + an [oxidized DsbA protein] <=> Protein-Disulfides + a [reduced DsbA protein] (rxn57768)
- Apocytochromes-c + an [oxidized DsbA protein] <=> an apo-[c-type cytochrome] with a dislufide bridge + a [reduced DsbA protein] (rxn57918)
Consumed in:
- a [reduced DsbA protein] [outside] + an [oxidized DsbB protein] [inside] <=> a [reduced DsbB protein] [inside] + an [oxidized DsbA protein] [outside] (rxn57349)
- ETR-Quinones + a [reduced DsbA protein] <=> ETR-Quinols + an [oxidized DsbA protein] (rxn58272)